Saturated-Fatty-Acyl-ACPs (cpd28167) in ModelSEED biochemistry

formula C18H31N3O9PR3S, charge 0; SMILES *CCCC(=O)SCCNC(=O)CCNC(=O)[C@H](O)C(C)(C)COP(=O)([O-])OC[C@H]([NH2+]*)C(*)=O

Synonyms: a 2,3,4-saturated fatty acyl-[acp]

MetaCyc Saturated-Fatty-Acyl-ACPs

Formed in:
- ATP + ACP + Fatty-Acids <=> PPi + AMP + Saturated-Fatty-Acyl-ACPs (rxn26355, EC 6.2.1.20)
- ATP + ACP + CPD66-39 <=> PPi + AMP + Saturated-Fatty-Acyl-ACPs (rxn42697)
Consumed in:
- Malonyl-acyl-carrierprotein- + Saturated-Fatty-Acyl-ACPs <=> CO2 + ACP + 3-Oxoacyl-[acyl-carrier protein] (rxn17770, EC 2.3.1.41)
- NAD + Saturated-Fatty-Acyl-ACPs <=> NADH + H+ + trans-2,3-Dehydroacyl-[acyl-carrier protein] (rxn19651, EC 1.3.1.9, 1.3.1.M3)
- NADP + Saturated-Fatty-Acyl-ACPs <=> NADPH + H+ + trans-2,3-Dehydroacyl-[acyl-carrier protein] (rxn19653, EC 1.3.1.10, 1.3.1.104)
- Saturated-2-Lysophosphatidates + Saturated-Fatty-Acyl-ACPs <=> ACP + 2-3-4-Saturated-L-Phosphatidates (rxn26357, EC 2.3.1.51)
- Malonyl-acyl-carrierprotein- + Acyl-[acyl-carrier protein] + Saturated-Fatty-Acyl-ACPs <=> CO2 + ACP + 3-Oxoacyl-[acyl-carrier protein] (rxn27546, EC 2.3.1.41)